Reaction: diphosphate (MNXM11) + Isoferuloyl-CoA (MNXM168023) + AMP (MNXM728294) = ATP (MNXM3) + isoferulic acid (MNXM57936) + CoA (MNXM727276)
Not balanced or not checked.
Compounds:
- diphosphate (MNXM11; chebi:33019), HO7P2, charge -3, SMILES [H]OP(=O)([O-])OP(=O)([O-])[O-]
- Isoferuloyl-CoA (MNXM168023; sabiorkM:28038)
- AMP (MNXM728294; chebi:456215), C10H12N5O7P, charge -2, SMILES NC1=NC=NC2=C1N=CN2[C@@H]1O[C@H](COP(=O)([O-])[O-])[C@@H](O)[C@H]1O
- ATP (MNXM3; chebi:30616), C10H12N5O13P3, charge -4, SMILES NC1=NC=NC2=C1N=CN2[C@@H]1O[C@H](COP(=O)([O-])OP(=O)([O-])OP(=O)([O-])[O-])[C@@H](O)[C@H]1O
- isoferulic acid (MNXM57936; chebi:27794), C10H10O4, charge 0, SMILES COC1=C(O)C=C(/C=C/C(=O)O)C=C1
- CoA (MNXM727276; chebi:57287), C21H32N7O16P3S, charge -4, SMILES CC(C)(COP(=O)([O-])OP(=O)([O-])OC[C@H]1O[C@@H](N2C=NC3=C2N=CN=C3N)[C@H](O)[C@@H]1OP(=O)([O-])[O-])[C@@H](O)C(=O)NCCC(=O)NCCS

The same reaction in each source database:
- SABIO-RK: ATP + Coenzyme A + Isoferulic acid = Diphosphate + AMP + Isoferuloyl-CoA

Names: 4-coumarate--CoA ligase
EC numbers: 6.2.1.12 (4-coumarate--CoA ligase)
Source identifiers: SABIO-RK 12843
MetaNetX MNXR131534
